Pentose and glucuronate interconversions in an unnamed organism
Subsystem of iRhto1108C (BioModels MODEL2408140001), a genome-scale metabolic model of an unnamed organism. It holds 17 reactions and 15 genes.
The model assigns no subsystems; reactions are grouped by the KEGG pathway of their KEGG reaction, so a group may be only a fragment of its pathway.

1. UTP-glucose-1-phosphate uridylyltransferase (GALUi_c), EC 2.7.7.9
   D-glucose 1-phosphate + H+ + UTP <=> diphosphate + UDP-D-glucose  (cytoplasm)
   Genes: UGP1 [rt3384]
   KEGG R00289

2. UDP-D-glucose 6-dehydrogenase (UDPGD_c), EC 1.1.1.22
   H2O + 2 NAD + UDP-D-glucose => 3 H+ + 2 NADH + UDP-D-glucuronate  (cytoplasm)
   Genes: rt3408
   KEGG R00286

3. 2-dehydro-3-deoxy-D-gluconate 5-dehydrogenase (DGLCND5H_c), EC 1.1.1.127
   2-dehydro-3-deoxy-D-gluconate + NAD <=> 2,5-diketo-3-deoxy-D-gluconate + H+ + NADH  (cytoplasm)
   Genes: rt2544
   KEGG R01542

4. xylose isomerase (XYLI1_c), EC 5.3.1.5
   D-xylose => D-xylulose  (cytoplasm)
   Genes: rt5360 or rt0738
   Evidence: PMID 34491401
   KEGG R01432
   Note: Inactive since xylose assimilation in RT follows arabitol pathway (pmid:34491401) Closed in the default model.

5. xylulokinase (XYLK_c), EC 2.7.1.17
   ATP + D-xylulose => ADP + H+ + D-xylulose 5-phosphate  (cytoplasm)
   Genes: XKS1 [rt8482]
   Evidence: PMID 34491401
   KEGG R01639
   Note: Genes present but inactive (possibly not expressed) since xylose assimilation in RT follows arabitol pathway (pmid:34491401) Closed in the default model.

6. ribulose 5-phosphate 3-epimerase (RPE_c), EC 5.1.3.1
   D-ribulose 5-phosphate <=> D-xylulose 5-phosphate  (cytoplasm)
   Genes: RPE1 [rt7896] or RPE2_rt [rt3505]
   KEGG R01529

7. D-arabinitol 4-dehydrogenase (NAD+) (ABTD4Dx_c), EC 1.1.1.11
   D-Arabinitol + NAD <=> H+ + NADH + D-xylulose  (cytoplasm)
   Genes: ARD1 [rt1622]
   Evidence: PMID 34491401
   KEGG R05604
   Note: turn off due to lack of evidence but still keep in the model for future curation. Xylose assimilation pathway. Unverified cofactor usage, assuming NAD+/NADH.

8. Xylitol oxidoreductase (D-xylulose forming) (XYLTOR_c), EC 1.1.1.9
   NAD + xylitol <=> H+ + NADH + D-xylulose  (cytoplasm)
   Genes: XYL2 [rt4609]
   KEGG R01896
   Note: Knockout to prevent transhydrogenase activity when being active in conjunction with XYLI1_c and XYLRy_c; This specific rxn instead of other two is knocked out because the other two reactions have associated genes

9. Xylose reductase (XYLRy_c), EC 1.1.1.307
   H+ + NADPH + D-xylose <=> NADP(+) + xylitol  (cytoplasm)
   Genes: rt1406
   KEGG R01431

10. Arabinose reductase (ARABRy_c), EC 1.1.1.21
   L-arabinose + H+ + NADPH <=> L-arabinitol + NADP(+)  (cytoplasm)
   Genes: rt5845
   KEGG R01759

11. L-Arabinitol 4-Dehydrogenase (ABTLD_c), EC 1.1.1.12
   L-arabinitol + NAD => H+ + NADH + L-xylulose  (cytoplasm)
   Genes: unknown gene
   KEGG R01903
   Note: turn off due to lack of evidence but still keep in the model for future curation Closed in the default model.

12. Xylulose reductase (NADPH) (XYLURy_c), EC 1.1.1.10
   H+ + NADPH + L-xylulose => NADP(+) + xylitol  (cytoplasm)
   Genes: rt0620 or rt0736
   KEGG R01904
   Note: Knockout to prevent transhydrogenase activity when being active in conjunction with the same metabolic activity using NADH as cofactor (XYLURx_c). turn off due to unclear physiological role and this being active create a transhydrogenase cycle Closed in the default model.

13. D-arabinitol 4-dehydrogenase (NADP+) (ABTD4Dy_c), EC 1.1.1.287
   D-Arabinitol + NADP(+) => H+ + NADPH + D-xylulose  (cytoplasm)
   Genes: ARD1 [rt1622]
   Evidence: PMID 34491401
   KEGG R07143
   Note: Xylose assimilation pathway. Unverified cofactor usage, assuming NAD+/NADH. Closed in the default model.

14. D-arabinitol 2-dehydrogenase (NADP+) (ABTD2Dy_c), EC 1.1.1.287
   D-Arabinitol + NADP(+) => H+ + NADPH + D-Ribulose  (cytoplasm)
   Genes: ARD1 [rt1622]
   Evidence: PMID 34491401
   KEGG R07144
   Note: Xylose assimilation pathway. Unverified cofactor usage, assuming NAD+/NADH. Closed in the default model.

15. D-ribulokinase (D-ribulose) (RBK_D_c), EC 2.7.1.47
   ATP + D-Ribulose => ADP + H+ + D-ribulose 5-phosphate  (cytoplasm)
   Genes: rt6000
   KEGG R01526

16. D-arabinitol 2-dehydrogenase (NAD+) (ABTD2Dx_c), EC 1.1.1.250
   D-Arabinitol + NAD <=> H+ + NADH + D-Ribulose  (cytoplasm)
   Genes: ARD1 [rt1622]
   Evidence: PMID 34491401
   KEGG R07134
   Note: turn off due to lack of evidence but still keep in the model for future curation. Xylose assimilation pathway. Unverified cofactor usage, assuming NAD+/NADH.

17. Xylulose reductase (NADH) (XYLURx_c), EC 1.1.1.15
   H+ + NADH + L-xylulose => NAD + xylitol  (cytoplasm)
   Genes: rt0620 or rt0736
   KEGG R05831
   Note: turn off due to unclear physiological role and this being active create a transhydrogenase cycle Closed in the default model.